L-cysteine biosynthesis in Escherichia coli (strain K12)

Class: Amino-acid biosynthesis

Sub-pathway: L-cysteine from L-serine
Step 1 of 2: Serine acetyltransferase, gene cysE (b3607), UniProt P0A9D4, EC 2.3.1.30
  L-serine + acetyl-CoA = O-acetyl-L-serine + CoA [RHEA:24560]
  Regulation: Sensitive to feedback inhibition by L-cysteine.
  Location: Cytoplasm
Step 2 of 2: Cysteine synthase A, gene cysK (b2414), UniProt P0ABK5, EC 2.5.1.47, 4.5.1.5
  O-acetyl-L-serine + hydrogen sulfide = L-cysteine + acetate [RHEA:14829]
  3-chloro-L-alanine + thioglycolate = S-carboxymethyl-L-cysteine + chloride + H(+) [RHEA:22868]
  Cofactors: pyridoxal 5'-phosphate
  Function: (Microbial infection) In addition to its role in cysteine synthesis, stimulates the tRNase activity of CdiA-CT from E.coli strain 536 / UPEC; stimulation does not require O-acetylserine sulfhydrylase activity. CdiA is the toxic component of a toxin-immunity protein module, which functions as a cellular contact-dependent growth inhibition (CDI) system. CDI modules allow bacteria to communicate with and inhibit the growth of closely related neighboring bacteria in a contact-dependent fashion (experiments done in strains BW25113 and X90, both K12 derivatives). This protein is not required for CDI of strain EC93, whose toxin may function by forming inner cell membrane pores (PubMed:22333533). CysK stabilizes CdiA-CT, allowing it to bind tRNA substrate; neither CdiA-CT nor CysK bind tRNA alone in vitro (PubMed:27531961).
Step 2 of 2: Cysteine synthase B, gene cysM (b2421), UniProt P16703, EC 2.5.1.47
  O-acetyl-L-serine + hydrogen sulfide = L-cysteine + acetate [RHEA:14829]
  Cofactors: pyridoxal 5'-phosphate
